(S)-2-Methylmalate
KEGG compound C02614
Also called: (S)-2-Methylmalic acid; (S)-Citramalate; (S)-Citramalic acid; (S)-alpha-Hydroxypyrotartaric acid; L-Citramalate; L-Citramalic acid; L-alpha-Hydroxypyrotartaric acid; (2S)-2-Hydroxy-2-methylbutanedioate; (S)-2-Hydroxy-2-methylsuccinic acid

[Properties]
* Formula: C5H8O5
* Exact mass: 148.0372
* Mol weight: 148.11

[Reactions]
* (S)-2-Methylmalate <=> Acetate + Pyruvate (R00325, EC 4.1.3.22)
* Acetyl-CoA + (S)-2-Methylmalate <=> Acetate + (3S)-Citramalyl-CoA (R03153, EC 2.8.3.11)
* Succinyl-CoA + (S)-2-Methylmalate <=> Succinate + (3S)-Citramalyl-CoA (R03154, EC 2.8.3.22)
* (S)-2-Methylmalate <=> Mesaconate + H2O (R03693, EC 4.2.1.34)

[Pathways]
* C5-Branched dibasic acid metabolism (map00660)
* Metabolic pathways (map01100)

[Cross-references]
* CAS: 6236-09-5
* PubChem: 5599
* KNApSAcK: C00001181
* NIKKAJI: J73.969C
